MNXR113900: dTDP-6-deoxy-alpha-D-allose:NADP+ oxidoreductase

Reaction: H(+) + dTDP-4-dehydro-6-deoxy-alpha-D-allose + NADPH = NADP(+) + dTDP-6-deoxy-alpha-D-allose
Mass and charge balanced.
EC numbers: 1.1.1.364 (dTDP-4-dehydro-6-deoxy-alpha-D-gulose 4-ketoreductase)

The same reaction in each source database:
- KEGG R10573 (dTDP-6-deoxy-alpha-D-allose:NADP+ oxidoreductase): dTDP-6-deoxy-D-allose + NADP+ <=> dTDP-4-oxo-6-deoxy-D-allose + NADPH + H+
- Rhea 39883: dTDP-6-deoxy-alpha-D-allose + NADP(+) = dTDP-4-dehydro-6-deoxy-alpha-D-allose + NADPH + H(+)
- ModelSEED rxn40331 (dTDP-6-deoxy-alpha-D-allose:NADP+ oxidoreductase): NADP + dTDP-6-deoxy-D-allose = NADPH + H+ + dTDP-4-oxo-6-deoxy-D-allose
